A mathematical model

Compartments: bioreactor (size 1)

Species
- H+: symbol h_e; initial 1
- Succinate: symbol succ_e; initial 1
- Acetate: symbol ac_e; initial 1
- D-Glucose: symbol glc__D_e; initial 20
- L-Glutamate: symbol glu__L_e; initial 1
- biomass: symbol X; initial 0.001
- O2: symbol o2_e; initial 1
- Acetaldehyde: symbol acald_e; initial 1
- L-Malate: symbol mal__L_e; initial 1
- Formate: symbol for_e; initial 1
- L-Glutamine: symbol gln__L_e; initial 10
- Phosphate: symbol pi_e; initial 1
- D-Lactate: symbol lac__D_e; initial 1
- Fumarate: symbol fum_e; initial 1
- D-Fructose: symbol fru_e; initial 1
- Pyruvate: symbol pyr_e; initial 1
- CO2: symbol co2_e; initial 1
- Ammonium: symbol nh4_e; initial 1
- H2O: symbol h2o_e; initial 20
- Ethanol: symbol etoh_e; initial 1
- 2-Oxoglutarate: symbol akg_e; initial 1
- dummy_S: initial 0

Reactions
1. EX_h_e: (nothing) => dummy_S
   rate = 0
2. EX_succ_e: (nothing) => dummy_S
   rate = 0
3. EX_ac_e: (nothing) => dummy_S
   rate = 0
4. EX_glc__D_e: (nothing) => dummy_S
   rate = 0
5. EX_glu__L_e: (nothing) => dummy_S
   rate = 0
6. EX_X: (nothing) => dummy_S
   rate = 0
7. EX_o2_e: (nothing) => dummy_S
   rate = 0
8. EX_acald_e: (nothing) => dummy_S
   rate = 0
9. EX_mal__L_e: (nothing) => dummy_S
   rate = 0
10. EX_for_e: (nothing) => dummy_S
   rate = 0
11. EX_gln__L_e: (nothing) => dummy_S
   rate = 0
12. EX_pi_e: (nothing) => dummy_S
   rate = 0
13. EX_lac__D_e: (nothing) => dummy_S
   rate = 0
14. EX_fum_e: (nothing) => dummy_S
   rate = 0
15. EX_fru_e: (nothing) => dummy_S
   rate = 0
16. EX_pyr_e: (nothing) => dummy_S
   rate = 0
17. EX_co2_e: (nothing) => dummy_S
   rate = 0
18. EX_nh4_e: (nothing) => dummy_S
   rate = 0
19. EX_h2o_e: (nothing) => dummy_S
   rate = 0
20. EX_etoh_e: (nothing) => dummy_S
   rate = 0
21. EX_akg_e: (nothing) => dummy_S
   rate = 0

Rules and equations
- pEX_h_e = EX_h_e
- pEX_succ_e = EX_succ_e
- pEX_ac_e = EX_ac_e
- pEX_glc__D_e = EX_glc__D_e
- pEX_glu__L_e = EX_glu__L_e
- pEX_X = EX_X
- pEX_o2_e = EX_o2_e
- pEX_acald_e = EX_acald_e
- pEX_mal__L_e = EX_mal__L_e
- pEX_for_e = EX_for_e
- pEX_gln__L_e = EX_gln__L_e
- pEX_pi_e = EX_pi_e
- pEX_lac__D_e = EX_lac__D_e
- pEX_fum_e = EX_fum_e
- pEX_fru_e = EX_fru_e
- pEX_pyr_e = EX_pyr_e
- pEX_co2_e = EX_co2_e
- pEX_nh4_e = EX_nh4_e
- pEX_h2o_e = EX_h2o_e
- pEX_etoh_e = EX_etoh_e
- pEX_akg_e = EX_akg_e

Parameters
dt = 0.1 3600*second; lb_EX_h_e = -1000 10^-3 mole 3600*second^-1; ub_EX_h_e = 1000 10^-3 mole 3600*second^-1; lb_EX_succ_e = 0 10^-3 mole 3600*second^-1; ub_EX_succ_e = 1000 10^-3 mole 3600*second^-1; lb_EX_ac_e = 0 10^-3 mole 3600*second^-1; ub_EX_ac_e = 1000 10^-3 mole 3600*second^-1; lb_EX_glc__D_e = -10 10^-3 mole 3600*second^-1; ub_EX_glc__D_e = 1000 10^-3 mole 3600*second^-1; lb_EX_glu__L_e = 0 10^-3 mole 3600*second^-1; ub_EX_glu__L_e = 1000 10^-3 mole 3600*second^-1; lb_EX_X = 0 10^-3 mole 3600*second^-1
ub_EX_X = 1000 10^-3 mole 3600*second^-1; lb_EX_o2_e = -1000 10^-3 mole 3600*second^-1; ub_EX_o2_e = 1000 10^-3 mole 3600*second^-1; lb_EX_acald_e = 0 10^-3 mole 3600*second^-1; ub_EX_acald_e = 1000 10^-3 mole 3600*second^-1; lb_EX_mal__L_e = 0 10^-3 mole 3600*second^-1; ub_EX_mal__L_e = 1000 10^-3 mole 3600*second^-1; lb_EX_for_e = 0 10^-3 mole 3600*second^-1; ub_EX_for_e = 1000 10^-3 mole 3600*second^-1; lb_EX_gln__L_e = 0 10^-3 mole 3600*second^-1; ub_EX_gln__L_e = 1000 10^-3 mole 3600*second^-1; lb_EX_pi_e = -1000 10^-3 mole 3600*second^-1
ub_EX_pi_e = 1000 10^-3 mole 3600*second^-1; lb_EX_lac__D_e = 0 10^-3 mole 3600*second^-1; ub_EX_lac__D_e = 1000 10^-3 mole 3600*second^-1; lb_EX_fum_e = 0 10^-3 mole 3600*second^-1; ub_EX_fum_e = 1000 10^-3 mole 3600*second^-1; lb_EX_fru_e = 0 10^-3 mole 3600*second^-1; ub_EX_fru_e = 1000 10^-3 mole 3600*second^-1; lb_EX_pyr_e = 0 10^-3 mole 3600*second^-1; ub_EX_pyr_e = 1000 10^-3 mole 3600*second^-1; lb_EX_co2_e = -1000 10^-3 mole 3600*second^-1; ub_EX_co2_e = 1000 10^-3 mole 3600*second^-1; lb_EX_nh4_e = -1000 10^-3 mole 3600*second^-1
ub_EX_nh4_e = 1000 10^-3 mole 3600*second^-1; lb_EX_h2o_e = -1000 10^-3 mole 3600*second^-1; ub_EX_h2o_e = 1000 10^-3 mole 3600*second^-1; lb_EX_etoh_e = 0 10^-3 mole 3600*second^-1; ub_EX_etoh_e = 1000 10^-3 mole 3600*second^-1; lb_EX_akg_e = 0 10^-3 mole 3600*second^-1; ub_EX_akg_e = 1000 10^-3 mole 3600*second^-1

This is ecoli (TOP) (SBML model, repository matthiaskoenig/sbmlutils).



E.coli core DFBA model
Model version: 10
TOP model
Main comp DFBA model by combining fba, update and bounds model with additional kinetics in the top model.
Description
This is a metabolism model of Escherichia coli str. K-12 substr. MG1655 in SBML format.
The content of this model has been carefully created in a manual research effort. This file has been exported from the software COBRApy and further processed with the JSBML-based ModelPolisher application.
Copyright © 2016 The Regents of the University of California.
Redistribution and use of any part of this model from BiGG Models knowledge-base, with or without modification, are permitted provided that the following conditions are met:
Redistributions of this SBML file must retain the above copyright notice, this list of conditions and the following disclaimer.
Redistributions in a different form must reproduce the above copyright notice, this list of conditions and the following disclaimer in the documentation and/or other materials provided with the distribution.
For specific licensing terms about this particular model and regulations of commercial use, see this model in BiGG Models knowledge-base.
References When using content from BiGG Models knowledge-base in your research works, please cite
King ZA, Lu JS, Dräger A, Miller PC, Federowicz S, Lerman JA, Ebrahim A, Palsson BO, and Lewis NE. (2015). BiGG Models: A platform for integrating, standardizing, and sharing genome-scale models. Nucl Acids Res. doi:10.1093/nar/gkv1049